L-arginine 4-hydroxylase
KEGG ortholog K29190
Symbol: gntB
EC: 1.14.-.-

## Reactions catalysed
L-Arginine + Oxygen <=> (2S,4S)-4-Hydroxy-L-arginine (R13739)

## Pathways
Biosynthesis of various other secondary metabolites (map00997)
Metabolic pathways (map01100)
Biosynthesis of secondary metabolites (map01110)

## Modules
Guanitoxin biosynthesis, arginine => guanitoxin (M01067)

## Cross-references
COG: COG3239

## References
Lima ST et al. Biosynthesis of Guanitoxin Enables Global Environmental Detection in Freshwater Cyanobacteria. J Am Chem Soc 144:9372-9379 (2022) PMID:35583956
